zinc chloride
Magallana gigas, Comparative Toxicogenomics Database, MeSH C016837

Interactions in context:
- zinc chloride inhibits the reaction [Cadmium Chloride results in increased expression of COX1 mRNA] (PMID 16799862)
